Deafness and myopia
KEGG disease H02355
Category: Nervous system disease

Deafness and myopia (DFNMYP) is severe congenital myopia and sensorineural hearing loss in the absence of other systemic, ocular, or connective tissue manifestations. DFNMYP is caused by mutations in SLITRK6. SLITRK family proteins control neurite outgrowth and regulate synaptic development.

Genes:
* SLITRK6 (SLIT and NTRK like family member 6)

Pathways:
* IGSF CAM signaling (hsa04517)

Networks:
* IgSF CAM signaling (nt06546)

Classification:
* Human diseases in ICD-11 classification > 20 Developmental anomalies > Multiple developmental anomalies or syndromes > LD2H  Syndromic genetic deafness
* Pathway-based classification of diseases > Cellular processes > nt06546  IgSF CAM signaling

Cross-references:
* ICD-11: LD2H.Y
* MeSH: D054062
* OMIM: 221200

References:
* Tekin M et al. SLITRK6 mutations cause myopia and deafness in humans and mice. J Clin Invest 123:2094-102 (2013) doi:10.1172/JCI65853
* Matsumoto Y et al. Impaired auditory-vestibular functions and behavioral abnormalities of Slitrk6-deficient mice. PLoS One 6:e16497 (2011) doi:10.1371/journal.pone.0016497
